# aspartate semialdehyde dehydrogenase (Aspartate-semialdehyde dehydrogenase, asd, UniProt P0A9Q9)

Organism: Escherichia coli K-12
EC: 1.2.1.11
Copies in the complex: 2

## Function
Involved in aspartate-semialdehyde dehydrogenase activity. L-aspartate 4-semialdehyde + phosphate + NADP(+) = L-4-aspartyl phosphate + NADPH.

## Reactions catalysed
L-Aspartyl-4-phosphate + NADPH + Hydrogen Ion => Phosphate + NADP + L-aspartic 4-semialdehyde